ACAP2 (ArfGAP with coiled-coil, ankyrin repeat and PH domains 2)
Signalling relations curated in SPIKE. Organism: Homo sapiens.

Upstream: ATM regulates (effect not stated) ACAP2 by phosphorylation [Matsuoka 2007, PMID 17525332]